ASB18: pathway-derived functional interactions
Reactome functional interaction network. Organism: Homo sapiens.

ASB18 is acted on by [catalysis] COPS2, COPS3, COPS4, COPS5, COPS6, COPS7A, COPS7B, COPS8, GPS1.
ASB18 is functionally linked, without direction, to [same complex, shared input] CAND1, CCDC22, COMMD1, DCUN1D1, NEDD8, UBE2F.
ASB18 is functionally linked, without direction, to [same complex] CUL5, ELOB, ELOC, RNF7.